EC 3.1.8.1, aryldialkylphosphatase (SABIO-RK enzyme)
Other names: aryltriphosphate dialkylphosphohydrolase; organophosphate hydrolase; paraoxonase; A-esterase; aryltriphosphatase; organophosphate esterase; esterase B1; esterase E4; paraoxon esterase; pirimiphos-methyloxon esterase; OPA anhydrase; organophosphorus hydrolase; phosphotriesterase; paraoxon hydrolase; OPH; organophosphorus acid anhydrase
Class: Hydrolases > Acting on ester bonds > Phosphoric triester hydrolases

Reactions measured:
- H2O + Diisopropyl fluorophosphate <-> F- + Diisopropyl phosphate
- H2O + Aryl dialkyl phosphate <-> Phenol + Dialkyl phosphate
- H2O + Parathion <-> p-Nitrophenol + Diethylthiophosphoric acid
- H2O + Paraoxon <-> p-Nitrophenol + Diethylphosphoric acid
- H2O + Acephate <-> Acetamide + O,S-Dimethyl phosphorothioate